Pathway: terpenoid biosynthesis
Organism: Aspergillus niger (strain ATCC 1015 / CBS 113.46 / FGSC A1144 / LSHB Ac4 / NCTC 3858a / NRRL 328 / USDA 3528.7)

Class: Secondary metabolite biosynthesis

Member: 6-methylsalicylic acid synthase, gene yanA, UniProt G3Y419, EC 2.3.1.165
  3 malonyl-CoA + acetyl-CoA + NADPH + 3 H(+) => 6-methylsalicylate + 3 CO2 + NADP(+) + 4 CoA + H2O [RHEA:12240] PMID:24684908
  Evidence for the pathway: experimental (PMID:24684908)
Member: Decarboxylase yanB, gene yanB, UniProt G3Y417, EC 4.1.1.52
  6-methylsalicylate + H(+) => 3-methylphenol + CO2 [RHEA:23112] PMID:24684908
  Location: Membrane; Single-pass membrane protein
  Function: Decarboxylase; part of the gene cluster that mediates the biosynthesis of yanuthone D, a fungal isoprenoid epoxycyclohexenone that acts as an antibiotic against fungi and bacteria (PubMed:24684908). The first step of the pathway is the synthesis of 6-methylsalicylic acid (6-MSA) by the polyketide synthase yanA (PubMed:24684908). 6-MSA is then converted to m-cresol by the decarboxylase yanB (PubMed:24684908). The cytochrome P450 monooxygenase yanC then catalyzes the oxidation of m-cresol to toluquinol (PubMed:24684908). Epoxidation of toluquinol is then performed by the short chain dehydrogenase yanD, with the help of yanE, and a further prenylation by yanG leads to 7-deacetoxyyanuthone A (PubMed:24684908). The next step is the hydroxylation of C-22 of 7-deacetoxyyanuthone A by the cytochrome P450 monooxygenase yanH to yield 22-deacetylyanuthone A (PubMed:24684908). O-Mevalon transferase yanI then attaches mevalon to the hydroxyl group of 22-deacetylyanuthone A to produce yanuthone E (PubMed:24684908). Finally, the FAD-dependent monooxygenase yanF oxidizes the hydroxyl group at C15 of yanuthone E to form yanuthone D (PubMed:24684908). Furthermore, several branching points in the pathway lead to the production of yanuthones F and G from 7-deacetoxyyanuthone A; yanuthones H and I from 22-deacetylyanuthone A; and yanuthone J from yanuthone E (PubMed:24684908).
  Evidence for the pathway: experimental (PMID:24684908)
Member: Cytochrome P450 monooxygenase yanC, gene yanC, UniProt G3Y416, EC 1.-.-.-
  Cofactors: heme
  Function: Cytochrome P450 monooxygenase; part of the gene cluster that mediates the biosynthesis of yanuthone D, a fungal isoprenoid epoxycyclohexenone that acts as an antibiotic against fungi and bacteria (PubMed:24684908). The first step of the pathway is the synthesis of 6-methylsalicylic acid (6-MSA) by the polyketide synthase yanA (PubMed:24684908). 6-MSA is then converted to m-cresol by the decarboxylase yanB (PubMed:24684908). The cytochrome P450 monooxygenase yanC then catalyzes the oxidation of m-cresol to toluquinol (PubMed:24684908). Epoxidation of toluquinol is then performed by the short chain dehydrogenase yanD, with the help of yanE, and a further prenylation by yanG leads to 7-deacetoxyyanuthone A (PubMed:24684908). The next step is the hydroxylation of C-22 of 7-deacetoxyyanuthone A by the cytochrome P450 monooxygenase yanH to yield 22-deacetylyanuthone A (PubMed:24684908). O-Mevalon transferase yanI then attaches mevalon to the hydroxyl group of 22-deacetylyanuthone A to produce yanuthone E (PubMed:24684908). Finally, the FAD-dependent monooxygenase yanF oxidizes the hydroxyl group at C15 of yanuthone E to form yanuthone D (PubMed:24684908). Furthermore, several branching points in the pathway lead to the production of yanuthones F and G from 7-deacetoxyyanuthone A; yanuthones H and I from 22-deacetylyanuthone A; and yanuthone J from yanuthone E (PubMed:24684908). YanC is also involved in the synthesis of yanuthone X1 which does not have 6-methylsalicylic acid (6-MSA) as precursor (PubMed:24684908).
  Evidence for the pathway: experimental (PMID:24684908)
Member: Short chain dehydrogenase yanD, gene yanD, UniProt G3Y422, EC 1.1.1.-
  Function: Short chain dehydrogenase; part of the gene cluster that mediates the biosynthesis of yanuthone D, a fungal isoprenoid epoxycyclohexenone that acts as an antibiotic against fungi and bacteria (PubMed:24684908). The first step of the pathway is the synthesis of 6-methylsalicylic acid (6-MSA) by the polyketide synthase yanA (PubMed:24684908). 6-MSA is then converted to m-cresol by the decarboxylase yanB (PubMed:24684908). The cytochrome P450 monooxygenase yanC then catalyzes the oxidation of m-cresol to toluquinol (PubMed:24684908). Epoxidation of toluquinol is then performed by the short chain dehydrogenase yanD, with the help of yanE, and a further prenylation by yanG leads to 7-deacetoxyyanuthone A (PubMed:24684908). The next step is the hydroxylation of C-22 of 7-deacetoxyyanuthone A by the cytochrome P450 monooxygenase yanH to yield 22-deacetylyanuthone A (PubMed:24684908). O-Mevalon transferase yanI then attaches mevalon to the hydroxyl group of 22-deacetylyanuthone A to produce yanuthone E (PubMed:24684908). Finally, the FAD-dependent monooxygenase yanF oxidizes the hydroxyl group at C15 of yanuthone E to form yanuthone D (PubMed:24684908). Furthermore, several branching points in the pathway lead to the production of yanuthones F and G from 7-deacetoxyyanuthone A; yanuthones H and I from 22-deacetylyanuthone A; and yanuthone J from yanuthone E (PubMed:24684908). YanD is also involved in the synthesis of yanuthone X1 which does not have 6-methylsalicylic acid (6-MSA) as precursor (PubMed:24684908).
  Evidence for the pathway: experimental (PMID:24684908)
Member: Probable oxidoreductase yanE, gene yanE, UniProt G3Y423, EC 1.-.-.-
  Function: Part of the gene cluster that mediates the biosynthesis of yanuthone D, a fungal isoprenoid epoxycyclohexenone that acts as an antibiotic against fungi and bacteria (PubMed:24684908). The first step of the pathway is the synthesis of 6-methylsalicylic acid (6-MSA) by the polyketide synthase yanA (PubMed:24684908). 6-MSA is then converted to m-cresol by the decarboxylase yanB (PubMed:24684908). The cytochrome P450 monooxygenase yanC then catalyzes the oxidation of m-cresol to toluquinol (PubMed:24684908). Epoxidation of toluquinol is then performed by the short chain dehydrogenase yanD, with the help of yanE, and a further prenylation by yanG leads to 7-deacetoxyyanuthone A (PubMed:24684908). The next step is the hydroxylation of C-22 of 7-deacetoxyyanuthone A by the cytochrome P450 monooxygenase yanH to yield 22-deacetylyanuthone A (PubMed:24684908). O-Mevalon transferase yanI then attaches mevalon to the hydroxyl group of 22-deacetylyanuthone A to produce yanuthone E (PubMed:24684908). Finally, the FAD-dependent monooxygenase yanF oxidizes the hydroxyl group at C15 of yanuthone E to form yanuthone D (PubMed:24684908). Furthermore, several branching points in the pathway lead to the production of yanuthones F and G from 7-deacetoxyyanuthone A; yanuthones H and I from 22-deacetylyanuthone A; and yanuthone J from yanuthone E (PubMed:24684908). YanE is also involved in the synthesis of yanuthone X1 which does not have 6-methylsalicylic acid (6-MSA) as precursor (PubMed:24684908).
  Evidence for the pathway: experimental (PMID:24684908)
Member: FAD-dependent monooxygenase yanF, gene yanF, UniProt G3Y424, EC 1.-.-.-
  Function: FAD-dependent monooxygenase; part of the gene cluster that mediates the biosynthesis of yanuthone D, a fungal isoprenoid epoxycyclohexenone that acts as an antibiotic against fungi and bacteria (PubMed:24684908). The first step of the pathway is the synthesis of 6-methylsalicylic acid (6-MSA) by the polyketide synthase yanA (PubMed:24684908). 6-MSA is then converted to m-cresol by the decarboxylase yanB (PubMed:24684908). The cytochrome P450 monooxygenase yanC then catalyzes the oxidation of m-cresol to toluquinol (PubMed:24684908). Epoxidation of toluquinol is then performed by the short chain dehydrogenase yanD, with the help of yanE, and a further prenylated by yanG leads to 7-deacetoxyyanuthone A (PubMed:24684908). The next step is the hydroxylation of C-22 of 7-deacetoxyyanuthone A by the cytochrome P450 monooxygenase yanH to yield 22-deacetylyanuthone A (PubMed:24684908). O-Mevalon transferase yanI then attaches mevalon to the hydroxyl group of 22-deacetylyanuthone A to produce yanuthone E (PubMed:24684908). Finally, the FAD-dependent monooxygenase yanF oxidizes the hydroxyl group at C15 of yanuthone E to form yanuthone D (PubMed:24684908). Furthermore, several branching points in the pathway lead to the production of yanuthones F and G from 7-deacetoxyyanuthone A; yanuthones H and I from 22-deacetylyanuthone A; and yanuthone J from yanuthone E (PubMed:24684908).
  Evidence for the pathway: experimental (PMID:24684908)
Member: Polyprenyl transferase yanG, gene yanG, UniProt G3Y418, EC 2.5.1.-
  Cofactors: Mg(2+)
  Location: Membrane; Multi-pass membrane protein
  Function: Polyprenyl transferase; part of the gene cluster that mediates the biosynthesis of yanuthone D, a fungal isoprenoid epoxycyclohexenone that acts as an antibiotic against fungi and bacteria (PubMed:24684908). The first step of the pathway is the synthesis of 6-methylsalicylic acid (6-MSA) by the polyketide synthase yanA (PubMed:24684908). 6-MSA is then converted to m-cresol by the decarboxylase yanB (PubMed:24684908). The cytochrome P450 monooxygenase yanC then catalyzes the oxidation of m-cresol to toluquinol (PubMed:24684908). Epoxidation of toluquinol is then performed by the short chain dehydrogenase yanD, with the help of yanE, and a further prenylation by yanG leads to 7-deacetoxyyanuthone A (PubMed:24684908). The next step is the hydroxylation of C-22 of 7-deacetoxyyanuthone A by the cytochrome P450 monooxygenase yanH to yield 22-deacetylyanuthone A (PubMed:24684908). O-Mevalon transferase yanI then attaches mevalon to the hydroxyl group of 22-deacetylyanuthone A to produce yanuthone E (PubMed:24684908). Finally, the FAD-dependent monooxygenase yanF oxidizes the hydroxyl group at C15 of yanuthone E to form yanuthone D (PubMed:24684908). Furthermore, several branching points in the pathway lead to the production of yanuthones F and G from 7-deacetoxyyanuthone A; yanuthones H and I from 22-deacetylyanuthone A; and yanuthone J from yanuthone E (PubMed:24684908). YanG is also involved in the synthesis of yanuthone X1 which does not have 6-methylsalicylic acid (6-MSA) as precursor (PubMed:24684908).
  Evidence for the pathway: experimental (PMID:24684908)
Member: Cytochrome P450 monooxygenase yanH, gene yanH, UniProt G3Y420, EC 1.-.-.-
  Cofactors: heme
  Function: Cytochrome P450 monooxygenase; part of the gene cluster that mediates the biosynthesis of yanuthone D, a fungal isoprenoid epoxycyclohexenone that acts as an antibiotic against fungi and bacteria (PubMed:24684908). The first step of the pathway is the synthesis of 6-methylsalicylic acid (6-MSA) by the polyketide synthase yanA (PubMed:24684908). 6-MSA is then converted to m-cresol by the decarboxylase yanB (PubMed:24684908). The cytochrome P450 monooxygenase yanC then catalyzes the oxidation of m-cresol to toluquinol (PubMed:24684908). Epoxidation of toluquinol is then performed by the short chain dehydrogenase yanD, with the help of yanE, and a further prenylation by yanG leads to 7-deacetoxyyanuthone A (PubMed:24684908). The next step is the hydroxylation of C-22 of 7-deacetoxyyanuthone A by the cytochrome P450 monooxygenase yanH to yield 22-deacetylyanuthone A (PubMed:24684908). O-Mevalon transferase yanI then attaches mevalon to the hydroxyl group of 22-deacetylyanuthone A to produce yanuthone E (PubMed:24684908). Finally, the FAD-dependent monooxygenase yanF oxidizes the hydroxyl group at C15 of yanuthone E to form yanuthone D (PubMed:24684908). Furthermore, several branching points in the pathway lead to the production of yanuthones F and G from 7-deacetoxyyanuthone A; yanuthones H and I from 22-deacetylyanuthone A; and yanuthone J from yanuthone E (PubMed:24684908).
  Evidence for the pathway: experimental (PMID:24684908)
Member: O-Mevalon transferase yanI, gene yanI, UniProt G3Y421, EC 2.-.-.-
  Location: Membrane; Multi-pass membrane protein
  Function: O-Mevalon transferase yanI; part of the gene cluster that mediates the biosynthesis of yanuthone D, a fungal isoprenoid epoxycyclohexenone that acts as an antibiotic against fungi and bacteria (PubMed:24684908). The first step of the pathway is the synthesis of 6-methylsalicylic acid (6-MSA) by the polyketide synthase yanA (PubMed:24684908). 6-MSA is then converted to m-cresol by the decarboxylase yanB (PubMed:24684908). The cytochrome P450 monooxygenase yanC then catalyzes the oxidation of m-cresol to toluquinol (PubMed:24684908). Epoxidation of toluquinol is then performed by the short chain dehydrogenase yanD, with the help of yanE, and a further prenylation by yanG leads to 7-deacetoxyyanuthone A (PubMed:24684908). The next step is the hydroxylation of C-22 of 7-deacetoxyyanuthone A by the cytochrome P450 monooxygenase yanH to yield 22-deacetylyanuthone A (PubMed:24684908). O-Mevalon transferase yanI then attaches mevalon to the hydroxyl group of 22-deacetylyanuthone A to produce yanuthone E (PubMed:24684908). Finally, the FAD-dependent monooxygenase yanF oxidizes the hydroxyl group at C15 of yanuthone E to form yanuthone D (PubMed:24684908). Furthermore, several branching points in the pathway lead to the production of yanuthones F and G from 7-deacetoxyyanuthone A; yanuthones H and I from 22-deacetylyanuthone A; and yanuthone J from yanuthone E (PubMed:24684908).
  Evidence for the pathway: experimental (PMID:24684908)
